“cooperativity model of MIP-1A amplification” in THP-1 monocytic cells
MIP-1α Expression Induced by Co-Stimulation of Human Monocytic Cells with Palmitate and TNF-α Involves the TLR4-IRF3 Pathway and Is Amplified by Oxidative Stress. Sardar Sindhu, et al. Cells. 2020 Aug;9(8):1799. PMC7465096, F8

The “cooperativity model of MIP-1α amplification” in THP-1 monocytic cells. A schematic illustration shows that palmitate-TLR4 interaction activates downstream signaling via the TRIF/IRF3 pathway for MIP-1α expression. While, TNF-α-TNFR1 interaction and TRAF2 engagement activate signaling via the NF-κB and JNK/MAPK pathways and lead to MIP-1α expression. Notably, ROS-mediated oxidative stress also leads to activation of the NF-κB and JNK/MAPK pathways and MIP-1α expression. Taken together, the simultaneous exposure of THP-1 cells to the three agonistic stimuli i.e., palmitate, TNF-α and H2O2 likely transduces a strong cooperative signaling cascade (red arrows) resulting in the amplified MIP-1α expression. Note: (1) This model highlights the novel finding that cooperative MIP-1α expression, unlike MIP-1β expression, does not involve the MyD88 signaling pathway (cross sign with dashed arrow); (2) The intracellular sources of endogenous ROS are shown by red asterisks that include the membrane bound NADPH oxidases, cytoplasmic xanthine oxidases, endoplasmic reticulum, mitochondria, and peroxisomes.

Possible Homo sapiens genes, matched automatically to the figure's text: TLR4, MYD88, IRAK1, TRAF6, TRAF2, IRF3, SOD2
